Guard  cells, floral abscission zone
Arabidopsis thaliana, GreenCells

Tissue: floral abscission zone

Markers from single-cell data (lncRNA) (4):
- STRG.17670
- ATHA_LNC000204
- AT1G29357 (ncRNA)
- ATHA_LNC000689
